iCstr1197FB23 (BioModels MODEL2304270003): Biosynthesis of secondary metabolites (part 2 of 2)
Organism: Corynebacterium striatum
203 reactions and 211 genes.

104. Enolase, EC 4.2.1.11
   D-Glycerate 2-phosphate ⇌ H2O + Phosphoenolpyruvate  (default)
   Genes: I6J27_11505

105. Pyruvate kinase, EC 2.7.1.40
   ADP + H+ + Phosphoenolpyruvate → ATP + Pyruvate  (default)
   Genes: I6J27_07625

106. Acyl-CoA dehydrogenase (butanoyl-CoA), EC 1.3.3.6, 1.3.8.1, 1.3.8.7, 1.3.99.-, 1.3.99.3
   Butanoyl-CoA + FAD → Crotonoyl-CoA + FADH2 + 2 H+  (default)

107. Acetylornithine deacetylase, EC 3.5.1.14, 3.5.1.16
   N2-Acetyl-L-ornithine + H2O → Acetate + L-Ornithine  (default)
   Genes: I6J27_12320 or I6J27_13345 or I6J27_06440

108. Ornithine carbamoyltransferase, EC 2.1.3.3
   Carbamoyl phosphate + L-Ornithine ⇌ L-Citrulline + H+ + Phosphate  (default)
   Genes: I6J27_09140

109. Argininosuccinate synthase, EC 6.3.4.5
   L-Aspartate + ATP + L-Citrulline → AMP + N(omega)-(L-Arginino)succinate + H+ + Diphosphate  (default)
   Genes: I6J27_09150

110. Argininosuccinate lyase, EC 4.3.2.1
   N(omega)-(L-Arginino)succinate ⇌ L-Arginine + Fumarate  (default)
   Genes: I6J27_09155

111. Arginine deiminase, EC 3.5.3.6
   L-Arginine + H2O → L-Citrulline + Ammonium  (default)
   Genes: I6J27_12895

112. Arginase, EC 3.5.3.1
   L-Arginine + H2O → L-Ornithine + Urea  (default)

113. Ornithine cyclodeaminase, EC 4.3.1.12
   L-Ornithine ⇌ Ammonium + L-Proline  (default)
   Genes: I6J27_12810

114. Proline dehydrogenase, EC 1.5.-.-, 1.5.99.8
   FAD + L-Proline → 1-Pyrroline-5-carboxylate + FADH2 + 3 H+  (default)
   Genes: I6J27_04540

115. Pyrroline-5-carboxylate reductase, EC 1.5.1.2
   1-Pyrroline-5-carboxylate + 2 H+ + NADPH → NADP+ + L-Proline  (default)
   Genes: I6J27_00975

116. Pyrroline-5-carboxylate reductase(nadh), EC 1.5.1.2, 1.5.99.8
   1-Pyrroline-5-carboxylate + 2 H+ + NADH → NAD+ + L-Proline  (default)
   Genes: I6J27_00975

117. Ornithine Decarboxylase, EC 4.1.1.17
   H+ + L-Ornithine → CO2 + Putrescine  (default)
   Genes: I6J27_00620

118. Adenylosuccinate lyase, EC 4.3.2.2
   (S)-2-[5-Amino-1-(5-phospho-D-ribosyl)imidazole-4-carboxamido]succinate ⇌ 5-Amino-1-(5-Phospho-D-ribosyl)imidazole-4-carboxamide + Fumarate  (default)
   Genes: I6J27_05185

119. Fumarase, EC 4.2.1.2
   Fumarate + H2O ⇌ L-Malate  (default)
   Genes: I6J27_11345

120. Acyl Carrier Protein Synthase, EC 3.6.1.-
   CoA + H2O → 2 H+ + Pantetheine 4'-phosphate + Adenosine 3',5'-bisphosphate  (default)
   Genes: I6J27_01865

121. Adenylate kinase, EC 2.7.4.3
   AMP + ATP ⇌ 2 ADP  (default)
   Genes: I6J27_00235

122. ATP phosphoribosyltransferase, EC 2.4.2.17
   ATP + 5-Phospho-alpha-D-ribose 1-diphosphate + 6 H+ → Diphosphate + 1-(5-Phosphoribosyl)-ATP  (default)
   Genes: I6J27_09595

123. Phosphoribosyl-ATP pyrophosphatase, EC 3.6.1.31
   H2O + 1-(5-Phosphoribosyl)-ATP → 7 H+ + Diphosphate + 1-(5-Phosphoribosyl)-AMP  (default)
   Genes: I6J27_09600

124. Phosphoribosyl-AMP cyclohydrolase, EC 3.5.4.19
   H2O + 1-(5-Phosphoribosyl)-AMP → 1-(5-Phosphoribosyl)-5-[(5-phosphoribosylamino)methylideneamino]imidazole-4-carboxamide  (default)
   Genes: I6J27_07605

125. 1-(5-phosphoribosyl)-5-[(5-phosphoribosylamino)methylideneamino)imidazole-4-carboxamide isomerase, EC 5.3.1.16
   1-(5-Phosphoribosyl)-5-[(5-phosphoribosylamino)methylideneamino]imidazole-4-carboxamide ⇌ 5-[(5-phospho-1-deoxyribulos-1-ylamino)methylideneamino]-1-(5-phosphoribosyl)imidazole-4-carboxamide  (default)
   Genes: I6J27_07590

126. Imidazole-glycerol-3-phosphate synthase, EC 2.4.2.-, 4.1.3.-
   L-Glutamine + 5-[(5-phospho-1-deoxyribulos-1-ylamino)methylideneamino]-1-(5-phosphoribosyl)imidazole-4-carboxamide → 5-Amino-1-(5-Phospho-D-ribosyl)imidazole-4-carboxamide + D-erythro-1-(Imidazol-4-yl)glycerol 3-phosphate + L-Glutamate + H+  (default)
   Genes: I6J27_07585 and I6J27_07600

127. Imidazoleglycerol-phosphate dehydratase, EC 4.2.1.19
   D-erythro-1-(Imidazol-4-yl)glycerol 3-phosphate → H2O + 3-(Imidazol-4-yl)-2-oxopropyl phosphate  (default)
   Genes: I6J27_07570

128. Catalase, EC 1.11.1.21, 1.11.1.6
   2 Hydrogen peroxide → 2 H2O + O2  (default)
   Genes: I6J27_02035

129. Diaminopimelate epimerase, EC 5.1.1.7
   LL-2,6-Diaminoheptanedioate ⇌ Meso-2,6-Diaminoheptanedioate  (default)
   Genes: I6J27_08255

130. Diaminopimelate decarboxylase, EC 4.1.1.20
   Meso-2,6-Diaminoheptanedioate + H+ → CO2 + L-Lysine  (default)
   Genes: I6J27_10805

131. Lysine decarboxylase, EC 4.1.1.18
   H+ + L-Lysine → 1,5-Diaminopentane + CO2  (default)
   Genes: I6J27_11075

132. Dihydroxy-acid dehydratase (2,3-dihydroxy-3-methylbutanoate), EC 4.2.1.9
   (R)-2,3-Dihydroxy-3-methylbutanoate → 3-Methyl-2-oxobutanoate + H2O  (default)
   Genes: I6J27_10385

133. Dihydroxy-acid dehydratase (2,3-dihydroxy-3-methylpentanoate), EC 4.2.1.9
   (R)-2,3-Dihydroxy-3-methylpentanoate → (S)-3-Methyl-2-oxopentanoate + H2O  (default)
   Genes: I6J27_10385

134. 2 Methylprop 2 enoyl CoA  2 Methylbut 2 enoyl CoA, EC 4.2.1.17
   Trans-2-Methylbut-2-enoyl-CoA + H2O → (S)-3-Hydroxy-2-methylbutyryl-CoA  (default)
   Genes: I6J27_03695 or I6J27_03705 or I6J27_04865

135. 3 hydroxyacyl CoA dehydrogenase  2 Methylacetoacetyl CoA, EC 1.1.1.178, 1.1.1.35
   (S)-3-Hydroxy-2-methylbutyryl-CoA + NAD+ ⇌ 2-Methyl-3-acetoacetyl-CoA + H+ + NADH  (default)
   Genes: I6J27_13080 or I6J27_06180

136. 2-Methylacetyl-CoA thiolase, EC 2.3.1.16, 2.3.1.9
   2-Methyl-3-acetoacetyl-CoA + CoA → Acetyl-CoA + Propanoyl-CoA  (default)
   Genes: I6J27_05225

137. Propionyl-CoA carboxylase, EC 6.4.1.3
   ATP + Bicarbonate + Propanoyl-CoA → ADP + H+ + (S)-Methylmalonyl-CoA + Phosphate  (default)
   Genes: I6J27_13245 and I6J27_13290

138. Ferrochelatase, EC 4.99.1.1
   Fe2+ + Protoporphyrin → 2 H+ + Protoheme C34H30FeN4O4  (default)
   Genes: I6J27_09675

139. Heme O synthase, EC 2.5.1.-
   Farnesyl diphosphate + H2O + Protoheme C34H30FeN4O4 → Heme O C49H56FeN4O5 + Diphosphate  (default)
   Genes: I6J27_09805

140. Glycerol 3 phosphate dehydrogenase  NAD, EC 1.1.1.8, 1.1.1.94
   Dihydroxyacetone phosphate + H+ + NADH ⇌ Glycerol 3-phosphate + NAD+  (default)
   Genes: I6J27_10065

141. Glutamine phosphoribosyldiphosphate amidotransferase, EC 2.4.2.14
   L-Glutamine + H2O + 5-Phospho-alpha-D-ribose 1-diphosphate → L-Glutamate + Diphosphate + 5-Phospho-beta-D-ribosylamine  (default)
   Genes: I6J27_05250

142. Glycolate oxidase, EC 1.1.3.15
   Glycolate + O2 → Glyoxylate + Hydrogen peroxide  (default)
   Genes: I6J27_10950

143. Gluconokinase, EC 2.7.1.12
   ATP + D-Gluconate ⇌ 6-Phospho-D-gluconate + ADP + H+  (default)

144. Phosphogluconate dehydrogenase, EC 1.1.1.351, 1.1.1.44
   6-Phospho-D-gluconate + NADP+ → CO2 + NADPH + D-Ribulose 5-phosphate  (default)
   Genes: I6J27_09420

145. 3,4-Dihydroxy-2-butanone-4-phosphate synthase, EC 4.1.99.12
   D-Ribulose 5-phosphate → 3,4-dihydroxy-2-butanone 4-phosphate + Formate + H+  (default)

146. Riboflavin synthase, EC 2.5.1.78, 2.5.1.9
   4-(1-D-Ribitylamino)-5-aminouracil + 3,4-dihydroxy-2-butanone 4-phosphate → 6,7-Dimethyl-8-(1-D-ribityl)lumazine + 2 H2O + Phosphate + H+  (default)
   Genes: I6J27_09890

147. Riboflavin synthase, EC 2.5.1.9
   2 6,7-Dimethyl-8-(1-D-ribityl)lumazine + 2 H+ → 4-(1-D-Ribitylamino)-5-aminouracil + Riboflavin  (default)
   Genes: I6J27_09900

148. Riboflavin kinase, EC 2.7.1.26
   ATP + Riboflavin + H+ → ADP + FMN C17H19N4O9P  (default)
   Genes: I6J27_08070

149. FMN adenylyltransferase, EC 2.7.7.2
   ATP + FMN C17H19N4O9P + H+ → FAD + Diphosphate  (default)
   Genes: I6J27_08070

150. FMN reductase, EC 1.5.1.-, 1.5.1.36, 1.5.1.39, 1.5.1.41, 1.5.1.42
   FMN C17H19N4O9P + NADH → Reduced FMN + NAD+ + H+  (default)
   Genes: I6J27_08860 or I6J27_02605

151. Ribulose 5-phosphate 3-epimerase, EC 5.1.3.1
   D-Ribulose 5-phosphate ⇌ D-Xylulose 5-phosphate  (default)
   Genes: I6J27_09910

152. GTP cyclohydrolase II (25drapp), EC 3.5.4.25
   GTP + 3 H2O → 2,5-Diamino-6-(ribosylamino)-4-(3H)-pyrimidinone 5'-phosphate + Formate + 2 H+ + Diphosphate  (default)
   Genes: I6J27_09895

153. Diaminohydroxyphosphoribosylaminopryrimidine deaminase (25drapp), EC 3.5.4.26
   2,5-Diamino-6-(ribosylamino)-4-(3H)-pyrimidinone 5'-phosphate + H2O + H+ → 5-Amino-6-(5'-phosphoribosylamino)uracil + Ammonium  (default)
   Genes: I6J27_08660 or I6J27_09905

154. 5-amino-6-(5-phosphoribosylamino)uracil reductase, EC 1.1.1.193
   5-Amino-6-(5'-phosphoribosylamino)uracil + H+ + NADPH → 5-Amino-6-(5'-phosphoribitylamino)uracil + NADP+  (default)
   Genes: I6J27_08660 or I6J27_09905

155. Pyrimidine phosphatase, EC 3.1.3.-, 3.1.3.104
   5-Amino-6-(5'-phosphoribitylamino)uracil + H2O → 4-(1-D-Ribitylamino)-5-aminouracil + Phosphate  (default)

156. Hydroxypyruvate reductase (NADH), EC 1.1.1.26, 1.1.1.29, 1.1.1.81
   H+ + Hydroxypyruvate + NADH → (R)-Glycerate + NAD+  (default)
   Genes: I6J27_06305

157. Glycerate kinase, EC 2.7.1.31
   ATP + (R)-Glycerate → 3-Phospho-D-glycerate + ADP + H+  (default)
   Genes: I6J27_07650

158. Phosphoglycerate dehydrogenase, EC 1.1.1.95
   3-Phospho-D-glycerate + NAD+ → 3-Phosphohydroxypyruvate + H+ + NADH  (default)
   Genes: I6J27_10275 or I6J27_06305

159. Phosphoglycerate mutase, EC 5.4.2.1, 5.4.2.11, 5.4.2.12
   D-Glycerate 2-phosphate ⇌ 3-Phospho-D-glycerate  (default)
   Genes: I6J27_00860 or I6J27_01005 or I6J27_04095 or I6J27_06365

160. Glycerate kinase, EC 2.7.1.165, 2.7.1.31
   ATP + (R)-Glycerate → D-Glycerate 2-phosphate + ADP + H+  (default)
   Genes: I6J27_07650

161. Hydroxypyruvate reductase (NADPH), EC 1.1.1.79, 1.1.1.81
   H+ + Hydroxypyruvate + NADPH → (R)-Glycerate + NADP+  (default)
   Genes: I6J27_06305

162. Homoserine dehydrogenase (NADPH), EC 1.1.1.3
   L-Homoserine + NADP+ ⇌ L-Aspartate 4-semialdehyde + H+ + NADPH  (default)
   Genes: I6J27_10800

163. Aspartate-semialdehyde dehydrogenase, EC 1.2.1.11
   L-Aspartate 4-semialdehyde + NADP+ + Phosphate ⇌ 4-Phospho-L-aspartate + H+ + NADPH  (default)
   Genes: I6J27_02050

164. Aspartate kinase, EC 2.7.2.4
   L-Aspartate + ATP ⇌ 4-Phospho-L-aspartate + ADP  (default)
   Genes: I6J27_02055

165. Homoserine kinase, EC 2.7.1.39
   ATP + L-Homoserine → ADP + H+ + O-Phospho-L-homoserine  (default)
   Genes: I6J27_10795

166. Threonine synthase, EC 4.2.3.1
   H2O + O-Phospho-L-homoserine → Phosphate + L-Threonine  (default)
   Genes: I6J27_07020

167. Threonine aldolase, EC 4.1.2.48, 4.1.2.5
   L-Threonine → Acetaldehyde + Glycine  (default)
   Genes: I6J27_13730

168. Alcohol dehydrogenase  reverse rxn  acetaldehyde   ethanol, EC 1.1.1.1, 1.1.1.71
   Acetaldehyde + H+ + NADH ⇌ Ethanol + NAD+  (default)
   Genes: I6J27_08445 or I6J27_10435 or I6J27_11560

169. Alcohol dehydrogenase (ethanol), EC 1.1.1.1, 1.1.1.71
   Ethanol + NAD+ ⇌ Acetaldehyde + H+ + NADH  (default)
   Genes: I6J27_11560

170. Alcohol dehydrogenase (ethanol, NADP), EC 1.1.1.1, 1.1.1.184, 1.1.1.2, 1.1.1.21, 1.1.1.71
   Ethanol + NADP+ ⇌ Acetaldehyde + H+ + NADPH  (default)
   Genes: I6J27_10435

171. Aldehyde dehydrogenase (acetaldehyde, NAD), EC 1.2.1.3, 1.2.1.5
   Acetaldehyde + H2O + NAD+ → Acetate + 2 H+ + NADH  (default)
   Genes: I6J27_12855 or I6J27_03500 or I6J27_04585

172. Aldehyde dehydrogenase (acetaldehyde, NADP), EC 1.2.1.-, 1.2.1.4, 1.2.1.5
   Acetaldehyde + H2O + NADP+ → Acetate + 2 H+ + NADPH  (default)
   Genes: I6J27_03500 or I6J27_04585

173. L-threonine deaminase, EC 4.3.1.19
   L-Threonine → 2-Oxobutanoate + Ammonium  (default)
   Genes: I6J27_07500 or I6J27_08380

174. IMP dehydrogenase, EC 1.1.1.205
   H2O + IMP + NAD+ → H+ + NADH + Xanthosine 5'-phosphate  (default)
   Genes: I6J27_10265 or (I6J27_13765 and I6J27_13770)

175. Isopentenyl-diphosphate D-isomerase, EC 5.3.3.2
   Isopentenyl diphosphate ⇌ Dimethylallyl diphosphate  (default)
   Genes: I6J27_06520

176. Dimethylallyltranstransferase, EC 2.5.1.1
   Dimethylallyl diphosphate + Isopentenyl diphosphate → Geranyl diphosphate + Diphosphate  (default)
   Genes: I6J27_07295

177. Geranyltranstransferase, EC 2.5.1.10
   Geranyl diphosphate + Isopentenyl diphosphate → Farnesyl diphosphate + Diphosphate  (default)
   Genes: I6J27_11430

178. Decaprenyl synthase, EC 2.5.1.91
   Farnesyl diphosphate + 7 Isopentenyl diphosphate → All trans Decaprenyl diphosphate + 7 Diphosphate  (default)

179. Farnesyltranstransferase, EC 2.5.1.29
   Farnesyl diphosphate + Isopentenyl diphosphate → Geranylgeranyl diphosphate + Diphosphate  (default)
   Genes: I6J27_07295

180. Octaprenyl pyrophosphate synthase, EC 2.5.1.90
   Farnesyl diphosphate + 5 Isopentenyl diphosphate + H+ → All-trans-Octaprenyl diphosphate + 5 Diphosphate  (default)

181. 3-isopropylmalate dehydrogenase, EC 1.1.1.85
   3-Carboxy-2-hydroxy-4-methylpentanoate + NAD+ → 3-Carboxy-4-methyl-2-oxopentanoate + H+ + NADH  (default)
   Genes: I6J27_10270

182. 2-Oxo-4-methyl-3-carboxypentanoate decarboxylation, EC 1.1.1.85
   3-Carboxy-4-methyl-2-oxopentanoate + H+ → 4-Methyl-2-oxopentanoate + CO2  (default)
   Genes: none (spontaneous)

183. 3-isopropylmalate dehydratase, EC 4.2.1.33
   3-Carboxy-2-hydroxy-4-methylpentanoate ⇌ 2-Isopropylmaleate + H2O  (default)
   Genes: I6J27_10080 and I6J27_10085

184. Mannose 1 phosphate guanylyltransferase, EC 2.7.7.13
   GTP + H+ + D-Mannose 1-phosphate → GDP-D-mannose + Diphosphate  (default)
   Genes: I6J27_12705

185. Nucleoside-triphosphatase (ATP), EC 3.6.1.15, 3.6.1.3, 3.6.1.5, 3.6.1.8, 3.6.3.1, 3.6.3.10, 3.6.3.11, 3.6.3.12, 3.6.3.14, 3.6.3.15, 3.6.3.16, 3.6.3.17, 3.6.3.18, 3.6.3.19, 3.6.3.2, 3.6.3.20, 3.6.3.21, 3.6.3.22, 3.6.3.23, 3.6.3.24, 3.6.3.25, 3.6.3.26, 3.6.3.27, 3.6.3.28, 3.6.3.29, 3.6.3.3, 3.6.3.30, 3.6.3.31, 3.6.3.32, 3.6.3.33, 3.6.3.34, 3.6.3.35, 3.6.3.36, 3.6.3.37, 3.6.3.38, 3.6.3.39, 3.6.3.4, 3.6.3.40, 3.6.3.41, 3.6.3.42, 3.6.3.43, 3.6.3.44, 3.6.3.46, 3.6.3.47, 3.6.3.48, 3.6.3.49, 3.6.3.5, 3.6.3.50, 3.6.3.51, 3.6.3.52, 3.6.3.53, 3.6.3.54, 3.6.3.6, 3.6.3.7, 3.6.3.8, 3.6.3.9, 3.6.4.1, 3.6.4.10, 3.6.4.11, 3.6.4.12, 3.6.4.13, 3.6.4.2, 3.6.4.3, 3.6.4.4, 3.6.4.5, 3.6.4.6, 3.6.4.7, 3.6.4.8, 3.6.4.9
   ATP + H2O → ADP + H+ + Phosphate  (default)
   Genes: I6J27_12565 or I6J27_04565

186. 6-phosphogluconolactonase, EC 3.1.1.31
   6-phospho-D-glucono-1,5-lactone + H2O → 6-Phospho-D-gluconate + H+  (default)
   Genes: I6J27_09840

187. Phosphomannomutase, EC 5.4.2.8
   D-Mannose 1-phosphate ⇌ D-Mannose 6-phosphate  (default)
   Genes: I6J27_12680 or I6J27_06865

188. Sulfate adenylyltransferase, EC 2.7.7.4
   ATP + H+ + Sulfate → Adenosine 5'-phosphosulfate + Diphosphate  (default)
   Genes: I6J27_04510 and I6J27_04515

189. Trehalose-phosphatase, EC 3.1.3.12
   H2O + Alpha,alpha'-Trehalose 6-phosphate → Phosphate + Trehalose  (default)
   Genes: I6J27_05115

190. Xanthosine hydrolase, EC 3.2.2.1
   H2O + Xanthosine → D-Ribose + Xanthine  (default)
   Genes: I6J27_09735

191. Xanthine phosphoribosyltransferase, EC 2.4.2.22, 2.4.2.8
   5-Phospho-alpha-D-ribose 1-diphosphate + Xanthine → Diphosphate + Xanthosine 5'-phosphate  (default)
   Genes: I6J27_02685 or I6J27_04925

192. ATP maintenance requirement, EC 3.6.1.15, 3.6.1.3, 3.6.1.5, 3.6.1.8, 3.6.3.1, 3.6.3.10, 3.6.3.11, 3.6.3.12, 3.6.3.14, 3.6.3.15, 3.6.3.16, 3.6.3.17, 3.6.3.18, 3.6.3.19, 3.6.3.2, 3.6.3.20, 3.6.3.21, 3.6.3.22, 3.6.3.23, 3.6.3.24, 3.6.3.25, 3.6.3.26, 3.6.3.27, 3.6.3.28, 3.6.3.29, 3.6.3.3, 3.6.3.30, 3.6.3.31, 3.6.3.32, 3.6.3.33, 3.6.3.34, 3.6.3.35, 3.6.3.36, 3.6.3.37, 3.6.3.38, 3.6.3.39, 3.6.3.4, 3.6.3.40, 3.6.3.41, 3.6.3.42, 3.6.3.43, 3.6.3.44, 3.6.3.46, 3.6.3.47, 3.6.3.48, 3.6.3.49, 3.6.3.5, 3.6.3.50, 3.6.3.51, 3.6.3.52, 3.6.3.53, 3.6.3.54, 3.6.3.6, 3.6.3.7, 3.6.3.8, 3.6.3.9, 3.6.4.1, 3.6.4.10, 3.6.4.11, 3.6.4.12, 3.6.4.13, 3.6.4.2, 3.6.4.3, 3.6.4.4, 3.6.4.5, 3.6.4.6, 3.6.4.7, 3.6.4.8, 3.6.4.9
   ATP + H2O → ADP + H+ + Phosphate  (default)

193. ADPglucose diphosphatase, EC 3.6.1.13, 3.6.1.21, 3.6.1.9
   ADPglucose + H2O → AMP + D-Glucose 1-phosphate + 2 H+  (default)

194. UTP-glucose-1-phosphate uridylyltransferase (irreversible), EC 2.7.7.64, 2.7.7.9
   D-Glucose 1-phosphate + H+ + UTP → Diphosphate + UDPglucose  (default)
   Genes: I6J27_11830

195. Glucose-1-phosphate adenylyltransferase, EC 2.7.7.27
   ATP + D-Glucose 1-phosphate + H+ → ADPglucose + Diphosphate  (default)
   Genes: I6J27_11035

196. Phosphoglucomutase, EC 5.4.2.2, 5.4.2.5, 5.4.2.8
   D-Glucose 1-phosphate ⇌ D-Glucose 6-phosphate  (default)
   Genes: I6J27_09605 or I6J27_05470

197. Glucose-6-phosphate phosphatase, EC 3.1.3.58, 3.1.3.9
   D-Glucose 6-phosphate + H2O → D-Glucose + Phosphate  (default)
   Genes: I6J27_08590 or I6J27_11710

198. Hexokinase (D-glucose:ATP), EC 2.7.1.1, 2.7.1.2
   ATP + D-Glucose → ADP + D-Glucose 6-phosphate + H+  (default)
   Genes: I6J27_07255 or I6J27_08590

199. 1D-myo-inositol-3-phosphate lyase (isomerizing), EC 5.5.1.4
   D-Glucose 6-phosphate ⇌ 1D-myo-Inositol 3-phosphate  (default)

200. 1D-myo-Inositol 3-phosphate phosphohydrolase, EC 3.1.3.25
   H2O + 1D-myo-Inositol 3-phosphate → Myo-Inositol + Phosphate  (default)
   Genes: I6J27_07595 or I6J27_08595 or I6J27_12105

201. L-asparaginase, EC 3.5.1.1, 3.5.1.38, 3.5.5.4
   L-Asparagine + H2O → L-Aspartate + Ammonium  (default)
   Genes: I6J27_07435

202. Asparagine synthase (glutamine-hydrolysing), EC 6.3.5.4
   L-Aspartate + ATP + L-Glutamine + H2O → AMP + L-Asparagine + L-Glutamate + H+ + Diphosphate  (default)
   Genes: I6J27_07205

203. Phosphoribosylaminoimidazolesuccinocarboxamide synthase, EC 6.3.2.6
   5-amino-1-(5-phospho-D-ribosyl)imidazole-4-carboxylate + L-Aspartate + ATP → (S)-2-[5-Amino-1-(5-phospho-D-ribosyl)imidazole-4-carboxamido]succinate + ADP + 2 H+ + Phosphate  (default)
   Genes: I6J27_05190